MNXR94771: 2-acyl-glycerophospho-glycerol acyltransferase (n-C12:0)

Reaction: diphosphate (MNXM11) + dilauroyl phosphatidylglycerol (MNXM1771) + AMP (MNXM728294) = 2-Acyl-sn-glycero-3-phosphoglycerol (n-C12:0) (MNXM3450) + ATP (MNXM3) + dodecanoate (MNXM402)
Not balanced or not checked.
Compounds:
- diphosphate (MNXM11; chebi:33019), HO7P2, charge -3, SMILES [H]OP(=O)([O-])OP(=O)([O-])[O-]
- dilauroyl phosphatidylglycerol (MNXM1771; chebi:60725), C30H59O10P, charge 0, SMILES CCCCCCCCCCCC(=O)OCC(COP(=O)(O)OCC(O)CO)OC(=O)CCCCCCCCCCC
- AMP (MNXM728294; chebi:456215), C10H12N5O7P, charge -2, SMILES NC1=NC=NC2=C1N=CN2[C@@H]1O[C@H](COP(=O)([O-])[O-])[C@@H](O)[C@H]1O
- 2-Acyl-sn-glycero-3-phosphoglycerol (n-C12:0) (MNXM3450; biggM:2agpg120)
- ATP (MNXM3; chebi:30616), C10H12N5O13P3, charge -4, SMILES NC1=NC=NC2=C1N=CN2[C@@H]1O[C@H](COP(=O)([O-])OP(=O)([O-])OP(=O)([O-])[O-])[C@@H](O)[C@H]1O
- dodecanoate (MNXM402; chebi:18262), C12H23O2, charge -1, SMILES CCCCCCCCCCCC(=O)[O-]

The same reaction in each source database:
- BiGG 2AGPGAT120 (2-acyl-glycerophospho-glycerol acyltransferase (n-C12:0)): AMP C10H12N5O7P + Phosphatidylglycerol (didodecanoyl, n-C12:0) + Diphosphate = 2-Acyl-sn-glycero-3-phosphoglycerol (n-C12:0) + ATP C10H12N5O13P3 + Dodecanoate (n-C12:0)
